Air Pollutants (part 6 of 72)
Homo sapiens, Comparative Toxicogenomics Database, MeSH D000393

- [Air Pollutants results in increased abundance of Particulate Matter] which results in decreased expression of ATP5MF mRNA (PMID 38156290)
- [[Coal results in increased abundance of Smoke] which results in increased abundance of Air Pollutants] which results in decreased expression of ATP5MJ mRNA (PMID 26468118)
- [Smoke results in increased abundance of Air Pollutants] which results in decreased expression of ATP5MK mRNA (PMID 38245732)
- [Air Pollutants results in increased abundance of [Acrolein co-treated with methacrylaldehyde co-treated with alpha-pinene co-treated with Ozone]] which results in decreased expression of ATP5PB mRNA (PMID 32699268)
- [Air Pollutants results in increased abundance of Particulate Matter] which results in decreased expression of ATP5PB mRNA (PMID 37586242)
- [Air Pollutants results in increased abundance of Particulate Matter] which results in decreased expression of ATP5PF mRNA (PMID 37586242)
- [Smoke results in increased abundance of Air Pollutants] which results in decreased expression of ATP5PF mRNA (PMID 38245732)
- [Air Pollutants results in increased abundance of Particulate Matter] which results in decreased expression of ATP6 mRNA (PMID 38156290, 38200189)
- [Air Pollutants results in increased abundance of Particulate Matter] which results in increased mutagenesis of ATP6 gene (PMID 34785263)
- [Smoke results in increased abundance of Air Pollutants] which results in decreased expression of ATP6 mRNA (PMID 38245732)
- [Smoke results in increased abundance of Air Pollutants] which results in increased expression of ATP6AP1 mRNA (PMID 38245732)
- [Air Pollutants results in increased abundance of Particulate Matter] which results in decreased expression of ATP6AP1-DT mRNA (PMID 38200189)
- [Smoke results in increased abundance of Air Pollutants] which results in increased expression of ATP6AP1-DT mRNA (PMID 38245732)
- [Air Pollutants results in increased abundance of [Acrolein co-treated with methacrylaldehyde co-treated with alpha-pinene co-treated with Ozone]] which results in increased oxidation of ATP6AP2 mRNA (PMID 32699268)
- [Air Pollutants results in increased abundance of [Acrolein co-treated with methacrylaldehyde co-treated with alpha-pinene co-treated with Ozone]] which results in increased oxidation of ATP6V0A1 mRNA (PMID 32699268)
- [Air Pollutants results in increased abundance of Particulate Matter] which results in increased expression of ATP6V0A2 mRNA (PMID 38156290)
- [Air Pollutants results in increased abundance of Particulate Matter] which results in decreased expression of ATP6V0A4 mRNA (PMID 38156290)
- [Air Pollutants results in increased abundance of Ozone] which affects the expression of ATP6V0B mRNA (PMID 35430440)
- [Air Pollutants results in increased abundance of Particulate Matter] which results in decreased expression of ATP6V0B mRNA (PMID 37586242)
- [Air Pollutants results in increased abundance of Particulate Matter] which results in increased expression of ATP6V0C mRNA (PMID 38200189)
- [Air Pollutants results in increased abundance of [Acrolein co-treated with methacrylaldehyde co-treated with alpha-pinene co-treated with Ozone]] which results in increased oxidation of ATP6V0D1 mRNA (PMID 32699268)
- [Air Pollutants results in increased abundance of Particulate Matter] which results in decreased expression of ATP6V0E1 mRNA (PMID 37586242)
- [Air Pollutants results in increased abundance of [Acrolein co-treated with methacrylaldehyde co-treated with alpha-pinene co-treated with Ozone]] which results in decreased expression of ATP6V1B2 mRNA (PMID 32699268)
- [Air Pollutants results in increased abundance of Particulate Matter] which results in decreased expression of ATP6V1B2 mRNA (PMID 37586242)
- [Smoke results in increased abundance of Air Pollutants] which results in increased expression of ATP6V1B2 mRNA (PMID 38245732)
- [Air Pollutants results in increased abundance of [Acrolein co-treated with methacrylaldehyde co-treated with alpha-pinene co-treated with Ozone]] which results in increased oxidation of ATP6V1D mRNA (PMID 32699268)
- [Air Pollutants results in increased abundance of Particulate Matter] which results in decreased expression of ATP6V1D mRNA (PMID 37586242)
- [Air Pollutants results in increased abundance of Ozone] which affects the expression of ATP6V1E1 mRNA (PMID 35430440)
- [Air Pollutants results in increased abundance of Particulate Matter] which results in decreased expression of ATP6V1G1 mRNA (PMID 37586242)
- [Air Pollutants results in increased abundance of Ozone] which affects the expression of ATP7B mRNA (PMID 35430440)
- [Air Pollutants results in increased abundance of Particulate Matter] which results in decreased expression of ATP8 mRNA (PMID 38156290, 38200189)
- [Air Pollutants results in increased abundance of Particulate Matter] which results in increased mutagenesis of ATP8 gene (PMID 34785263)
- [Smoke results in increased abundance of Air Pollutants] which results in decreased expression of ATP8 mRNA (PMID 38245732)
- [Air Pollutants results in increased abundance of Particulate Matter] which results in decreased expression of ATP8A1 mRNA (PMID 38156290)
- [Air Pollutants results in increased abundance of Particulate Matter] which results in decreased expression of ATP8B1 mRNA (PMID 37586242, 38156290)
- [Air Pollutants results in increased abundance of Particulate Matter] which results in decreased expression of ATP8B1-AS1 mRNA (PMID 38156290)
- [Air Pollutants results in increased abundance of Particulate Matter] which results in decreased expression of ATP8B3 mRNA (PMID 38156290)
- [Air Pollutants results in increased abundance of Particulate Matter analog] which results in increased expression of ATP9A mRNA (PMID 38156290)
- [Air Pollutants results in increased abundance of Particulate Matter] which results in increased expression of ATP9A mRNA (PMID 38156290)
- [Air Pollutants results in increased abundance of [Acrolein co-treated with methacrylaldehyde co-treated with alpha-pinene co-treated with Ozone]] which results in decreased expression of ATPAF1 mRNA (PMID 32699268)
- [Air Pollutants results in increased abundance of Particulate Matter] which results in decreased expression of ATPAF1 mRNA (PMID 37586242)
- [Air Pollutants results in increased abundance of Particulate Matter] which results in decreased expression of ATR mRNA (PMID 37586242)
- [Air Pollutants results in increased abundance of Particulate Matter] which results in decreased expression of ATRAID mRNA (PMID 37586242)
- [Air Pollutants results in increased abundance of Ozone] which affects the expression of ATRN mRNA (PMID 35430440)
- [Air Pollutants results in increased abundance of [Acrolein co-treated with methacrylaldehyde co-treated with alpha-pinene co-treated with Ozone]] which results in decreased expression of ATRX mRNA (PMID 32699268)
- [Air Pollutants results in increased abundance of [Acrolein co-treated with methacrylaldehyde co-treated with alpha-pinene co-treated with Ozone]] which results in decreased expression of ATXN1L mRNA (PMID 32699268)
- [Air Pollutants results in increased abundance of Particulate Matter] which results in decreased expression of ATXN1L mRNA (PMID 37586242)
- [Air Pollutants results in increased abundance of Particulate Matter] which results in decreased expression of ATXN2-AS mRNA (PMID 38200189)
- [Air Pollutants results in increased abundance of Ozone] which affects the expression of ATXN2L mRNA (PMID 35430440)
- [Air Pollutants results in increased abundance of Particulate Matter] which results in increased expression of ATXN2L mRNA (PMID 37586242)
- [Smoke results in increased abundance of Air Pollutants] which results in increased expression of ATXN2L mRNA (PMID 38245732)
- [Air Pollutants results in increased abundance of Ozone] which affects the expression of ATXN7 mRNA (PMID 35430440)
- [Air Pollutants results in increased abundance of [Acrolein co-treated with methacrylaldehyde co-treated with alpha-pinene co-treated with Ozone]] which results in decreased expression of ATXN7L3 mRNA (PMID 32699268)
- [Air Pollutants results in increased abundance of Ozone] which affects the expression of ATXN7L3 mRNA (PMID 35430440)
- [Air Pollutants results in increased abundance of Ozone] which affects the expression of AUH mRNA (PMID 35430440)
- [Air Pollutants results in increased abundance of Particulate Matter] which results in decreased expression of AUH mRNA (PMID 37586242)
- [Air Pollutants results in increased abundance of [Acrolein co-treated with methacrylaldehyde co-treated with alpha-pinene co-treated with Ozone]] which results in increased expression of AURKA mRNA (PMID 32699268)
- [Air Pollutants results in increased abundance of Particulate Matter] which results in decreased expression of AURKA mRNA (PMID 37586242, 38156290)
- [Air Pollutants results in increased abundance of Ozone] which affects the expression of AURKAIP1 mRNA (PMID 35430440)
- [[Vehicle Emissions results in increased abundance of Air Pollutants] which results in increased abundance of Nitrogen Dioxide] which affects the methylation of AURKC gene (PMID 38573328)
- [Air Pollutants results in increased abundance of Particulate Matter analog] which results in increased expression of AVEN mRNA (PMID 38156290)
- [Air Pollutants results in increased abundance of Particulate Matter] which results in decreased expression of AVEN mRNA (PMID 37586242)
- [Air Pollutants results in increased abundance of Particulate Matter] which results in increased expression of AVEN mRNA (PMID 38156290)
- [Air Pollutants results in increased abundance of Ozone] which affects the expression of AVL9 mRNA (PMID 35430440)
- [Air Pollutants results in increased abundance of Particulate Matter] which results in increased expression of AVP mRNA (PMID 37586242)
- [Smoke results in increased abundance of Air Pollutants] which results in increased expression of AVPI1 mRNA (PMID 38245732)
- [Air Pollutants results in increased abundance of Particulate Matter] which results in increased expression of AZGP1 mRNA (PMID 37586242)
- [[Coal results in increased abundance of Smoke] which results in increased abundance of Air Pollutants] which results in increased expression of AZGP1 mRNA (PMID 26468118)
- [Air Pollutants results in increased abundance of Particulate Matter] which results in decreased expression of AZI2 mRNA (PMID 37586242)
- [[Coal results in increased abundance of Smoke] which results in increased abundance of Air Pollutants] which results in decreased expression of AZI2 mRNA (PMID 26468118)
- [Air Pollutants results in increased abundance of [Acrolein co-treated with methacrylaldehyde co-treated with alpha-pinene co-treated with Ozone]] which results in increased oxidation of AZIN1 mRNA (PMID 32699268)
- [Air Pollutants results in increased abundance of Ozone] which affects the expression of AZIN1 mRNA (PMID 35430440)
- [Air Pollutants results in increased abundance of Particulate Matter] which results in decreased expression of AZIN1 mRNA (PMID 37586242)
- [Smoke results in increased abundance of Air Pollutants] which results in increased expression of AZU1 mRNA (PMID 38245732)
- [Air Pollutants results in increased abundance of Ozone] which affects the expression of B2M mRNA (PMID 35430440)
- [Air Pollutants results in increased abundance of Particulate Matter] which results in decreased expression of B2M mRNA (PMID 38200189)
- [Smoke results in increased abundance of Air Pollutants] which results in decreased expression of B2M mRNA (PMID 38245732)
- [Air Pollutants results in increased abundance of [Acrolein co-treated with methacrylaldehyde co-treated with alpha-pinene co-treated with Ozone]] which results in increased expression of B3GALNT1 mRNA (PMID 32699268)
- [Air Pollutants results in increased abundance of Particulate Matter analog] which results in increased expression of B3GALNT1 mRNA (PMID 38156290)
- [Air Pollutants results in increased abundance of Particulate Matter] which results in decreased expression of B3GALNT1 mRNA (PMID 37586242)
- [Air Pollutants results in increased abundance of Particulate Matter] which results in increased expression of B3GALNT1 mRNA (PMID 38156290)
- [Air Pollutants results in increased abundance of Nitrogen Dioxide] which affects the methylation of B3GALT4 gene (PMID 29935799)
- [Air Pollutants results in increased abundance of Particulate Matter analog] which results in decreased expression of B3GALT4 mRNA (PMID 38156290)
- [Air Pollutants results in increased abundance of Particulate Matter] which results in decreased expression of B3GALT4 mRNA (PMID 38156290)
- [Air Pollutants results in increased abundance of Particulate Matter] which results in decreased expression of B3GALT6 mRNA (PMID 37586242)
- [Air Pollutants results in increased abundance of Particulate Matter] which results in decreased expression of B3GLCT mRNA (PMID 37586242)
- [Air Pollutants results in increased abundance of Particulate Matter] which results in increased expression of B3GNT3 mRNA (PMID 38156290)
- [Air Pollutants results in increased abundance of Particulate Matter] which results in decreased expression of B3GNT4 mRNA (PMID 38156290)
- [Air Pollutants results in increased abundance of Particulate Matter] which results in increased expression of B3GNT7 mRNA (PMID 37586242)
- [Air Pollutants results in increased abundance of Particulate Matter] which results in increased expression of B4GALNT3 mRNA (PMID 37586242)
- [Air Pollutants results in increased abundance of Ozone] which affects the methylation of B4GALNT4 gene (PMID 35835166)
- [Air Pollutants results in increased abundance of Particulate Matter analog] which results in decreased expression of B4GALNT4 mRNA (PMID 38156290)
- [Air Pollutants results in increased abundance of Particulate Matter] which results in decreased expression of B4GALNT4 mRNA (PMID 38156290)
- [Air Pollutants results in increased abundance of Particulate Matter] which results in increased expression of B4GALNT4 mRNA (PMID 37586242)
- [Air Pollutants results in increased abundance of Particulate Matter analog] which results in decreased expression of B4GALT1 mRNA (PMID 38156290)
- [Air Pollutants results in increased abundance of Particulate Matter] which results in decreased expression of B4GALT1 mRNA (PMID 38156290)
- [Air Pollutants results in increased abundance of Particulate Matter] which results in increased expression of B4GALT1 mRNA (PMID 37586242)
- [Air Pollutants results in increased abundance of [Acrolein co-treated with methacrylaldehyde co-treated with alpha-pinene co-treated with Ozone]] which results in increased expression of B4GALT2 mRNA (PMID 32699268)
- [Air Pollutants results in increased abundance of [Acrolein co-treated with methacrylaldehyde co-treated with alpha-pinene co-treated with Ozone]] which results in increased expression of B4GALT4 mRNA (PMID 32699268)
- [Air Pollutants results in increased abundance of Particulate Matter analog] which results in decreased expression of B4GALT5 mRNA (PMID 38156290)
- [Air Pollutants results in increased abundance of Particulate Matter] which results in decreased expression of B4GALT5 mRNA (PMID 38156290)
- [Air Pollutants results in increased abundance of [Acrolein co-treated with methacrylaldehyde co-treated with alpha-pinene co-treated with Ozone]] which results in increased oxidation of B4GALT7 mRNA (PMID 32699268)
- [Air Pollutants results in increased abundance of Particulate Matter] which results in decreased expression of B4GAT1 mRNA (PMID 37586242, 38156290)
- [Smoke results in increased abundance of Air Pollutants] which results in increased expression of B9D1 mRNA (PMID 38245732)
- [Air Pollutants results in increased abundance of Particulate Matter] which results in decreased expression of B9D2 mRNA (PMID 38156290)
- [Smoke results in increased abundance of Air Pollutants] which results in increased expression of B9D2 mRNA (PMID 38245732)
- [Smoke results in increased abundance of Air Pollutants] which results in increased expression of BAALC mRNA (PMID 38245732)
- [Air Pollutants results in increased abundance of Particulate Matter] which results in decreased expression of BABAM1 mRNA (PMID 37586242)
- [Air Pollutants results in increased abundance of Particulate Matter] which results in increased expression of BACE1 mRNA (PMID 38156290)
- [Air Pollutants results in increased abundance of Particulate Matter] which results in decreased expression of BACE2 mRNA (PMID 37586242)
- [Air Pollutants results in increased abundance of [Acrolein co-treated with methacrylaldehyde co-treated with alpha-pinene co-treated with Ozone]] which results in increased oxidation of BACH1 mRNA (PMID 32699268)
- [Air Pollutants results in increased abundance of Particulate Matter analog] which results in decreased expression of BAD mRNA (PMID 38156290)
- [Air Pollutants results in increased abundance of [Acrolein co-treated with methacrylaldehyde co-treated with alpha-pinene co-treated with Ozone]] which results in decreased expression of BAG1 mRNA (PMID 32699268)
- [Air Pollutants results in increased abundance of Ozone] which affects the expression of BAG1 mRNA (PMID 35430440)
- [Air Pollutants results in increased abundance of Particulate Matter] which results in decreased expression of BAG3 mRNA (PMID 37586242)
- [Air Pollutants results in increased abundance of Particulate Matter] which results in decreased expression of BAG5 mRNA (PMID 37586242)
- [Smoke results in increased abundance of Air Pollutants] which results in increased expression of BAG6 mRNA (PMID 38245732)
- [Air Pollutants results in increased abundance of Ozone] which affects the expression of BAHCC1 mRNA (PMID 35430440)
- [Air Pollutants results in increased abundance of [Acrolein co-treated with methacrylaldehyde co-treated with alpha-pinene co-treated with Ozone]] which results in increased oxidation of BAIAP2 mRNA (PMID 32699268)
- [Smoke results in increased abundance of Air Pollutants] which results in increased expression of BAIAP2 mRNA (PMID 38245732)
- [Air Pollutants results in increased abundance of Particulate Matter] which results in decreased expression of BAIAP2-DT mRNA (PMID 38156290)
- [Smoke results in increased abundance of Air Pollutants] which results in increased expression of BAIAP3 mRNA (PMID 38245732)
- [Air Pollutants results in increased abundance of Particulate Matter] which results in increased expression of BANF1 mRNA (PMID 37586242)
- [Air Pollutants results in increased abundance of Ozone] which affects the expression of BANP mRNA (PMID 35430440)
- [Air Pollutants results in increased abundance of Ozone] which affects the expression of BAP1 mRNA (PMID 35430440)
- [Air Pollutants results in increased abundance of Particulate Matter] which results in increased expression of BARX1 mRNA (PMID 37586242)
- [Air Pollutants results in increased abundance of Particulate Matter] which results in decreased expression of BASP1 mRNA (PMID 38156290)
- [Air Pollutants results in increased abundance of Particulate Matter] which results in increased expression of BASP1-AS1 mRNA (PMID 37586242)
- [Smoke results in increased abundance of Air Pollutants] which results in decreased expression of BATF mRNA (PMID 38245732)
- [Air Pollutants results in increased abundance of [Acrolein co-treated with methacrylaldehyde co-treated with alpha-pinene co-treated with Ozone]] which results in increased oxidation of BAX mRNA (PMID 32699268)
- [Air Pollutants results in increased abundance of Particulate Matter] which results in decreased expression of BAX mRNA (PMID 26419736)
- Calcimycin affects the reaction [[Air Pollutants results in increased abundance of Particulate Matter] which results in decreased expression of BAX mRNA] (PMID 26419736)
- [Air Pollutants results in increased abundance of Particulate Matter] which results in decreased expression of BAZ1A mRNA (PMID 37586242)
- [Air Pollutants results in increased abundance of Ozone] which affects the expression of BAZ2A mRNA (PMID 35430440)
- [Smoke results in increased abundance of Air Pollutants] which results in decreased expression of BAZ2A mRNA (PMID 38245732)
- [Air Pollutants results in increased abundance of [Acrolein co-treated with methacrylaldehyde co-treated with alpha-pinene co-treated with Ozone]] which results in decreased expression of BAZ2B mRNA (PMID 32699268)
- [Air Pollutants results in increased abundance of [Acrolein co-treated with methacrylaldehyde co-treated with alpha-pinene co-treated with Ozone]] which results in increased expression of BBC3 mRNA (PMID 32699268)
- [Air Pollutants results in increased abundance of Ozone] which affects the expression of BBC3 mRNA (PMID 35430440)
- [Air Pollutants results in increased abundance of Particulate Matter analog] which results in increased expression of BBC3 mRNA (PMID 38156290)
- [Air Pollutants results in increased abundance of Particulate Matter] which results in increased expression of BBC3 mRNA (PMID 38156290)
- [Air Pollutants results in increased abundance of Particulate Matter] which results in decreased expression of BBLN mRNA (PMID 38156290)
- [Smoke results in increased abundance of Air Pollutants] which results in increased expression of BBOF1 mRNA (PMID 38245732)
- [Air Pollutants results in increased abundance of Particulate Matter] which results in decreased expression of BBOX1 mRNA (PMID 38156290)
- [Air Pollutants results in increased abundance of Particulate Matter] which results in decreased expression of BBS10 mRNA (PMID 37586242)
- [Air Pollutants results in increased abundance of Ozone] which affects the expression of BBS12 mRNA (PMID 35430440)
- [Air Pollutants results in increased abundance of Particulate Matter] which results in decreased expression of BBS4 mRNA (PMID 37586242)
- [Air Pollutants results in increased abundance of Particulate Matter] which results in decreased expression of BBS7 mRNA (PMID 37586242)
- [Smoke results in increased abundance of Air Pollutants] which results in increased expression of BBS9 mRNA (PMID 38245732)
- [Air Pollutants results in increased abundance of [Acrolein co-treated with methacrylaldehyde co-treated with alpha-pinene co-treated with Ozone]] which results in decreased expression of BBX mRNA (PMID 32699268)
- [Air Pollutants results in increased abundance of Particulate Matter analog] which results in decreased expression of BCAM mRNA (PMID 38156290)
- [Air Pollutants results in increased abundance of Particulate Matter] which results in decreased expression of BCAM mRNA (PMID 38156290)
- [Air Pollutants results in increased abundance of Particulate Matter] which results in increased expression of BCAM mRNA (PMID 37586242)
- [Air Pollutants results in increased abundance of Ozone] which affects the expression of BCAP29 mRNA (PMID 35430440)
- [Air Pollutants results in increased abundance of Particulate Matter] which results in decreased expression of BCAP29 mRNA (PMID 37586242)
- [Smoke results in increased abundance of Air Pollutants] which results in increased expression of BCAP31 mRNA (PMID 38245732)
- [Air Pollutants results in increased abundance of [Acrolein co-treated with methacrylaldehyde co-treated with alpha-pinene co-treated with Ozone]] which results in increased oxidation of BCAR3 mRNA (PMID 32699268)
- [Air Pollutants results in increased abundance of Particulate Matter] which results in decreased expression of BCAR3 mRNA (PMID 37586242)
- [Air Pollutants results in increased abundance of Particulate Matter] which results in decreased expression of BCAS2 mRNA (PMID 37586242)
- [Air Pollutants results in increased abundance of [Acrolein co-treated with methacrylaldehyde co-treated with alpha-pinene co-treated with Ozone]] which results in decreased expression of BCAS3 mRNA (PMID 32699268)
- [Air Pollutants results in increased abundance of Ozone] which affects the expression of BCAS3 mRNA (PMID 35430440)
- [Air Pollutants results in increased abundance of Ozone] which affects the expression of BCAS4 mRNA (PMID 35430440)
- [Air Pollutants results in increased abundance of Particulate Matter analog] which results in increased expression of BCAT1 mRNA (PMID 38156290)
- [Air Pollutants results in increased abundance of Particulate Matter] which results in increased expression of BCAT1 mRNA (PMID 38156290)
- [[Coal results in increased abundance of Smoke] which results in increased abundance of Air Pollutants] which results in decreased expression of BCCIP mRNA (PMID 26468118)
- [Air Pollutants results in increased abundance of Particulate Matter] which results in decreased expression of BCDIN3D mRNA (PMID 37586242)
- [Air Pollutants results in increased abundance of Particulate Matter] which results in decreased expression of BCHE mRNA (PMID 37586242)
- [Air Pollutants results in increased abundance of [Acrolein co-treated with methacrylaldehyde co-treated with alpha-pinene co-treated with Ozone]] which results in increased oxidation of BCKDHA mRNA (PMID 32699268)
- [Air Pollutants results in increased abundance of Ozone] which affects the expression of BCKDHB mRNA (PMID 35430440)
- [Air Pollutants results in increased abundance of Ozone] which affects the expression of BCKDK mRNA (PMID 35430440)
- [Air Pollutants results in increased abundance of Particulate Matter] which results in decreased expression of BCL10 mRNA (PMID 37586242)
- [Air Pollutants results in increased abundance of Particulate Matter analog] which results in decreased expression of BCL11A mRNA (PMID 38156290)
- [Air Pollutants results in increased abundance of Particulate Matter] which results in decreased expression of BCL11A mRNA (PMID 38156290)
- [Air Pollutants results in increased abundance of Particulate Matter] which results in increased expression of BCL11B mRNA (PMID 37586242)
- [Air Pollutants results in increased abundance of ceric oxide] which results in decreased expression of BCL2 protein (PMID 36982514)
- [Air Pollutants results in increased abundance of Ozone] which affects the expression of BCL2 mRNA (PMID 35430440)
- [Air Pollutants results in increased abundance of Particulate Matter analog] which results in increased expression of BCL2 mRNA (PMID 38156290)
- [Air Pollutants results in increased abundance of Particulate Matter] which results in increased expression of BCL2 mRNA (PMID 26419736, 38156290)
- [Smoke results in increased abundance of Air Pollutants] which results in decreased expression of BCL2A1 mRNA (PMID 38245732)
- [Air Pollutants results in increased abundance of Particulate Matter] which results in decreased methylation of BCL2L1 gene (PMID 36442402)
- [Air Pollutants results in increased abundance of Particulate Matter] which results in increased expression of BCL2L1 mRNA (PMID 36442402, 37586242)
- [Air Pollutants results in increased abundance of [Acrolein co-treated with methacrylaldehyde co-treated with alpha-pinene co-treated with Ozone]] which results in decreased expression of BCL2L11 mRNA (PMID 32699268)
- [Air Pollutants results in increased abundance of Particulate Matter] which results in increased expression of BCL2L11 mRNA (PMID 37586242)
- [Air Pollutants results in increased abundance of Particulate Matter analog] which results in increased expression of BCL2L2 mRNA (PMID 38156290)
- [Air Pollutants results in increased abundance of Particulate Matter] which results in increased expression of BCL2L2 mRNA (PMID 38156290)
- [Smoke results in increased abundance of Air Pollutants] which results in decreased expression of BCL2L2-PABPN1 mRNA (PMID 38245732)
- [Air Pollutants results in increased abundance of Ozone] which affects the expression of BCL3 mRNA (PMID 35430440)
- [Air Pollutants results in increased abundance of Particulate Matter analog] which results in increased expression of BCL3 mRNA (PMID 38156290)
- [Air Pollutants results in increased abundance of Particulate Matter] which results in decreased expression of BCL3 mRNA (PMID 38156290)
- [Air Pollutants results in increased abundance of Ozone] which affects the expression of BCL6 mRNA (PMID 35430440)
- [Air Pollutants results in increased abundance of Particulate Matter analog] which results in decreased expression of BCL6 mRNA (PMID 38156290)
- [Air Pollutants results in increased abundance of Particulate Matter] which results in decreased expression of BCL6 mRNA (PMID 38156290)
- [Air Pollutants results in increased abundance of Particulate Matter] which results in increased expression of BCL6 mRNA (PMID 37586242)
- [Smoke results in increased abundance of Air Pollutants] which results in decreased expression of BCL6 mRNA (PMID 38245732)
- [Air Pollutants results in increased abundance of Particulate Matter] which results in decreased expression of BCL6B mRNA (PMID 38200189)
- [Air Pollutants results in increased abundance of Particulate Matter analog] which results in decreased expression of BCL9L mRNA (PMID 38156290)
- [Air Pollutants results in increased abundance of Particulate Matter] which results in decreased expression of BCL9L mRNA (PMID 38156290)
- [Air Pollutants results in increased abundance of Particulate Matter] which results in increased expression of BCL9L mRNA (PMID 37586242)
- [Air Pollutants results in increased abundance of [Acrolein co-treated with methacrylaldehyde co-treated with alpha-pinene co-treated with Ozone]] which results in increased oxidation of BCLAF1 mRNA (PMID 32699268)
- [Air Pollutants results in increased abundance of Particulate Matter] which results in decreased expression of BCLAF3 mRNA (PMID 37586242)
- [Air Pollutants results in increased abundance of [Acrolein co-treated with methacrylaldehyde co-treated with alpha-pinene co-treated with Ozone]] which results in increased oxidation of BCOR mRNA (PMID 32699268)
- [Smoke results in increased abundance of Air Pollutants] which results in increased expression of BDH1 mRNA (PMID 38245732)
